Pathway: tetrahydrofolate biosynthesis
Organism: Trypanosoma brucei brucei

Class: Cofactor biosynthesis

Sub-pathway: 5,6,7,8-tetrahydrofolate from 7,8-dihydrofolate
Step 1 of 1: Bifunctional dihydrofolate reductase-thymidylate synthase, UniProt Q27783, EC 1.5.1.3, 2.1.1.45
  dUMP + (6R)-5,10-methylene-5,6,7,8-tetrahydrofolate = 7,8-dihydrofolate + dTMP [RHEA:12104]
  (6S)-5,6,7,8-tetrahydrofolate + NADP(+) = 7,8-dihydrofolate + NADPH + H(+) [RHEA:15009]
